Inhibition, Deiodinase 2 leads to Decreased, Triiodothyronine (T3)
Key event relationship 1026, AOP-Wiki
Upstream event: Inhibition, Deiodinase 2
Downstream event: Decreased, Triiodothyronine (T3)

Taxa (evidence): zebrafish (high), fathead minnow (high), mammals (high), fish (high)
Life stages: All life stages (high)
Sex: Unspecific (moderate)

Part of:
- Deiodinase 2 inhibition leading to increased mortality via reduced posterior swim bladder inflation (AOP 155)
- Deiodinase 2 inhibition leading to increased mortality via reduced anterior swim bladder inflation (AOP 156)

Description:
The two major thyroid hormones are thyroxine (T4) and the more biologically active triiodothyronine (T3), both iodinated derivatives of tyrosine. Active and inactive THs are tightly regulated by enzymes called iodothyronine deiodinases (DIO). The activation occurs via outer ring deiodination (ORD), i.e. removing iodine from the outer, phenolic ring of T4 to form T3, while inactivation occurs via inner ring deiodination (IRD), i.e. removing iodine from the inner tyrosol ring of T4 or T3.
Three types of iodothyronine deiodinases (DIO1-3) have been described in vertebrates that activate or inactivate THs and are therefore important mediators of TH action. All deiodinases are integral membrane proteins of the thioredoxin superfamily that contain selenocysteine in their catalytic centre. Type I deiodinase is capable of converting T4 into T3, as well as to convert rT3 to the inactive thyroid hormone 3,3’ T2, through outer ring deiodination. rT3, rather than T4, is the preferred substrate for DIO1. furthermore, DIO1 has a very high Km (µM range, compared to nM range for DIO2) (Darras and Van Herck, 2012). Type II deiodinase (DIO2) is only capable of ORD activity with T4 as a preferred substrate (i.e., activation of T4 tot T3). DIO3 can inner ring deiodinate T4 and T3 to the inactive forms of THs, reverse T3, (rT3) and 3,3’-T2 respectively (Darras and Van Herck, 2012). DIO2 and DIO3 expression customize the timing and intensity of TH signalling in an organ/tissue-specific way (Russo et al 2021).

Weight of evidence:
Inhibition of DIO2 activity is widely accepted to directly decrease T3 levels, since the conversion of T4 to T3 is inhibited. The importance of DIO2 inhibition in altering serum and/or tissue T3 levels depends on the relative role of different deiodinases in regulating serum versus tissue T3 levels and in negative feedback within the HPT axis. Both aspects appear to vary among vertebrate taxa.

Biological plausibility:
Inhibition of DIO2 activity is widely accepted to directly decrease T3 levels, since the conversion of T4 to T3 is inhibited.

Empirical evidence:
- Houbrechts et al. (2016) developed a zebrafish Dio2 knockout and confirmed both the absence of the full length Dio2 protein in the liver and the dramatical decrease of T4 activating enzyme activity in liver, brain and eyes. Finally, they found decreased levels of T3 in liver, brain and eyes.
- Winata et al. (2009, 2010) reported reduced pigmentation, otic vesicle length and head-trunk angle in DIO1+2 and DIO2 knockdown zebrafish. These effects were rescued after T3 supplementation but not by T4 supplementation, confirming that decreased T3 levels were at the basis of the observed effects.
- In the study of Cavallin et al. (2017) fathead minnow larvae were exposed to IOP, a model iodothyronine deiodinase inhibitor that is assumed to inhibit all three deiodinase enzymes (DIO1,2,3). Transcriptional analysis showed that especially DIO2, but also DIO3 mRNA levels (in some treatments), were increased in 10 to 21 day old larvae exposed to IOP as of the age of 6 days. This suggests that IOP effectively inhibited DIO2 and DIO3 in the larvae and that mRNA levels increased as a compensatory response. The authors also observed pronounced decreases of whole-body T3 concentrations and increases of whole-body T4 concentrations.
- Stinckens et al. (2020) showed that IOP reduced whole-body T3 levels in zebrafish in 21 and 32 day old larvae that had been exposed starting from fertilization.
- While DIO1 has a high Km and rT3 is its preferred substrate, DIO2 has a low Km and T4 is its preferred substrate, indicating that DIO2 is more important than DIO1 in converting T4 to T3 in a physiological situation across species (Darras and Van Herck, 2012).

Uncertainties and inconsistencies:
Since in fish early life stages THs are typically measured on a whole-body level, it is currently uncertain whether T3 level changes occur at the serum and/or tissue level.
The importance of DIO2 inhibition in altering serum or tissue T3 levels depends on the relative role of different deiodinases in regulating serum versus tissue T3 levels and in negative feedback within the HPT axis. Both aspects appear to vary among vertebrate taxa. The high level of DIO2 activity and its expression in the liver of teleosts are unique among vertebrates (Orozco and Valverde, 2005). It is thought that DIO2 is important for local T3 production in several tissues but also contributes to circulating T3, especially in fish and amphibians (Darras et al., 2015).
Deiodinase 2 inhibition may not always directly lead to decreased T3 levels as there may be age-specific, exposure window-specific, and exposure duration-specific effects that may deviate from that dynamic. Differences in feedback mechanisms may be an important contributor. In DIO2 knockout mice it seemed that the negative feedback system was blocked resulting in increased levels of T4 and TSH and in normal rather than decreased T3 levels compared to WT.
In the study of Cavallin et al. (2017) fathead minnow embryos were exposed to IOP, a model iodothyronine deiodinase inhibitor that is assumed to inhibit all three deiodinase enzymes (DIO1,2,3). The authors observed increased whole-body T3 concentrations in 4 and 6 day old embryos, while they observed decreased T3 concentrations in 10 to 21 day old larvae exposed to IOP as of the age of 6 days. One possible explanation for the elevated T3 concentrations may be the potential impact of IOP exposure on DIO3. DIO3 is an inactivating enzyme that removes iodine from the inner ring of both T4 and T3, resulting in reverse T3 (rT3) and 3,5-diiodo-L- thyronine (T2), respectively (Bianco and Kim, 2006). Maternal sources of thyroid hormones are known to include both T4 and T3 (Power et al., 2001; Walpita et al., 2007). Consequently, reduced conversion of maternal T3 to inactive forms may be one plausible explanation for the increase. Another explanation may result from the role of deiodinases in the negative feedback system of the HPT axis. Inhibition of deiodinase (unclear which isoforms) may block the negative feedback system and result in increased release of T4. Increased levels of T4 were indeed observed by Cavallin et al. (2017).

Quantitative understanding:
Since in fish enzyme activity and thyroid hormone levels are rarely measured in the same study, quantitative understanding of this linkage is limited.

Feedback loops:
Thyroid hormone levels are regulated via negative feedback, in part via regulation of the expression of all three DIO isoforms in response to deviating TH levels. This feedback mechanism influences this KER. Additionally, deiodinases regulate the activity of thyroid hormones, not only in serum and target organs, but also in the thyroid gland. On top of that, deiodinases themselves are mediators of the negative feedback system that results in increased TSH levels when the levels of T4 (and also T3) in serum are low (Schneider et al., 2001), resulting in an even more complicated impact on this KER. Increased TSH levels then stimulate increased T4 release from the thyroid gland, resulting in a compensatory increase of serum T4 levels. In DIO2 knockout mice it seemed that the negative feedback system was blocked resulting in increased levels of T4 and TSH and in normal rather than decreased T3 levels compared to WT. By inhibiting DIO1 using a PTU exposure, Schneider et al. (2001) showed that DIO2 played a role in the increased TSH levels in response to T3 or T4 injection in mice.

Taxonomic applicability:
Taxonomic: Deiodinases are important for the activation of T4 to T3 across vertebrates. Therefore, this KER is plausibly applicable across vertebrates. There appear to be differences among vertebrate classes relative to the role of the different deiodinase isoforms in regulating thyroid hormone levels. Maia et al. (2005) determined that in a normal physiological situation in humans the contribution of DIO2 to plasma T3 levels is twice that of DIO1. A DIO2 knockout (KO) mouse however showed a very mild gross phenotype with only mild growth retardation in males (Schneider et al., 2001). It seemed that by blocking the negative feedback system, DIO2 KO resulted in increased levels of T4 and TSH and in normal rather than decreased T3 levels compared to WT. Potential differences in the role of the deiodinase isoforms in the negative feedback system and the final consequences for TH levels across vertebrates is currently not entirely clear. These differences make it difficult to exactly evaluate the importance of DIO2 in regulating serum/tissue T3 levels across vertebrates. Mol et al. (1998) concluded that deiodinases in teleosts were more similar to mammalian deiodinases than had been generally accepted, based on the similarities in susceptibility to inhibition and the agreement of the Km values.
According to the evaluation of the empirical taxonomic domain of applicability (tDOA) of an adverse outcome pathway network for thyroid hormone system disruption (THSD) by Haigis et al., 2023, the level of confidence for a linkage between DIO2 inhibition and reduced thyroid hormone (TH) levels was considered high for mammals and fish (Cavallin et al., 2017, Da Silva et al., 2019, Darras, 2021, Darras and Van Herck, 2012, Galton et al., 2007, 2009 , Haselman et al., 2022, Houbrechts et al., 2016a,b, 2019, Noyes et al., 2011, Olker et al., 2019, Rosene et al., 2010, Schneider et al., 2001, Stinckens et al., 2018, 2020, Walpita et al., 2010). This was supported by structural protein conservation analysis by Lalone et al., 2018 and Haigis et al., 2023. Structural protein conservation of mammalian, fish, amphibian, reptilian and avian DIO2 was found compared to the human (Homo sapiens) protein target using the U.S. Environmental Protection Agency’s Sequence Alignment to Predict Across Species Susceptibility (SeqAPASS v6.0; seqapass.epa.gov/seqapass/) tool, while acknowledging the potential existence of interspecies differences in conservation. No empirical evidence linking DIO2 inhibition to THSD was found for reptiles and birds.
Life stage: Deiodinases are important for the activation of T4 to T3 across all life stages.
Sex: The KE is plausibly applicable to both sexes. Thyroid hormones are essential in both sexes and the components of the HPT-axis are identical in both sexes. There can however be sex-dependent differences in the sensitivity to the disruption of thyroid hormone levels and the magnitude of the response. In humans, females appear more susceptible to hypothyroidism compared to males when exposed to certain halogenated chemicals (Hernandez‐Mariano et al., 2017; Webster et al., 2014). In adult zebrafish, Liu et al. (2019) showed sex-dependent changes in thyroid hormone levels and mRNA expression of regulatory genes including corticotropin releasing hormone (crh), thyroid stimulating hormone (tsh) and deiodinase 2 after exposure to organophosphate flame retardants. The underlying mechanism of any sex-related differences remains unclear.

References:
Bianco, A.C., Kim, B.W., 2006. Deiodinases: implications of the local control of thyroid hormone action. Journal of Clinical Investigation 116, 2571-2579.
Cavallin, J.E., Ankley, G.T., Blackwell, B.R., Blanksma, C.A., Fay, K.A., Jensen, K.M., Kahl, M.D., Knapen, D., Kosian, P.A., Poole, S.T., Randolph, E.C., Schroeder, A.L., Vergauwen, L., Villeneuve, D.L., 2017. Impaired swim bladder inflation in early life stage fathead minnows exposed to a deiodinase inhibitor, iopanoic acid. Environmental Toxicology and Chemistry 36, 2942-2952.
Da Silva, M. M., Goncalves, C. F. L., Miranda-Alves, L., Fortunato, R. S., Carvalho, D. P., and Ferreira, A. C. F. (2019). Inhibition of type 1 iodothyronine deiodinase by bisphenol A. Horm. Metab. Res. 51, 671–677.
Darras, V. M. (2021). Deiodinases: How nonmammalian research helped shape our present view. Endocrinology 162.
Darras, V.M., Houbrechts, A.M., Van Herck, S.L.J., 2015. Intracellular thyroid hormone metabolism as a local regulator of nuclear thyroid hormone receptor-mediated impact on vertebrate development.
Darras, V.M., Van Herck, S.L.J., 2012. Iodothyronine deiodinase structure and function: from ascidians to humans. Journal of Endocrinology 215, 189-206.
Galton, V. A., Wood, E. T., St. Germain, E. A., Withrow, C. A., Aldrich, G., St. Germain, G. M., Clark, A. S., and St. Germain, D. L. (2007). Thyroid hormone homeostasis and action in the type 2 deiodinase-deficient rodent brain during development. Endocrinology 148, 3080–3088.
Galton, V. A., Schneider, M. J., Clark, A. S., and St. Germain, D. L. (2009). Life without thyroxine to 3,5,30-triiodothyronine conversion: Studies in mice devoid of the 50-deiodinases. Endocrinology 150, 2957–2963.
Haigis A-C., Vergauwen L., LaLone C.A., Villeneuve D.L., O'Brien J.M., Knapen D. (2023). Cross-species applicability of an adverse outcome pathway network for thyroid hormone system disruption. Toxicol Sci. 195, 1-27.
Haselman, J. T., Olker, J. H., Kosian, P. A., Korte, J. J., Denny, J. S., Tietge, J. E., Hornung, M. W., and Degitz, S. J. (2022). Characterization of the mechanistic linkages between iodothyronine deiodinase inhibition and impaired Thyroid-Mediated growth and development in Xenopus laevis sing iopanoic acid. Toxicol. Sci. 187, 139–149.
Hernandez-Mariano JA, Torres-Sanchez L, Bassol-Mayagoitia S, Escamilla-Nunez M, Cebrian ME, Villeda-Gutierrez EA, Lopez-Rodriguez G, Felix-Arellano EE, Blanco-Munoz J. 2017. Effect of exposure to p,p '-dde during the first half of pregnancy in the maternal thyroid profile of female residents in a mexican floriculture area. Environmental Research. 156:597-604.
Houbrechts, A.M., Delarue, J., Gabriels, I.J., Sourbron, J., Darras, V.M., 2016. Permanent Deiodinase Type 2 Deficiency Strongly Perturbs Zebrafish Development, Growth, and Fertility. Endocrinology 157, 3668-3681.
Houbrechts, A. M., Vergauwen, L., Bagci, E., Van houcke, J., Heijlen, M., Kulemeka, B., Hyde, D. R., Knapen, D., and Darras, V. M. (2016b). Deiodinase knockdown affects zebrafish eye development at the level of gene expression, morphology and function. Mol. Cell. Endocrinol. 424, 81–93.
Houbrechts, A. M., Van houcke, J., and Darras, V. M. (2019). Disruption of deiodinase type 2 in zebrafish disturbs male and female reproduction. Journal of Endocrinology 241, 111–123.
Lalone, C. A., Villeneuve, D. L., Doering, J. A., Blackwell, B. R., Transue, T. R., Simmons, C. W., Swintek, J., Degitz, S. J., Williams, A. J., and Ankley, G. T. (2018). Evidence for cross species extrapolation of mammalian-based high-throughput screening assay results. Environ. Sci. Technol. 52, 13960–13971.
Liu XS, Cai Y, Wang Y, Xu SH, Ji K, Choi K. 2019. Effects of tris(1,3-dichloro-2-propyl) phosphate (tdcpp) and triphenyl phosphate (tpp) on sex-dependent alterations of thyroid hormones in adult zebrafish. Ecotoxicology and Environmental Safety. 170:25-32.
Maia, A.L., Kim, B.W., Huang, S.A., Harney, J.W., Larsen, P.R., 2005. Type 2 iodothyronine deiodinase is the major source of plasma T-3 in euthyroid humans. Journal of Clinical Investigation 115, 2524-2533.
Mol, K.A., Van der Geyten, S., Burel, C., Kuhn, E.R., Boujard, T., Darras, V.M., 1998. Comparative study of iodothyronine outer ring and inner ring deiodinase activities in five teleostean fishes. Fish Physiology and Biochemistry 18, 253-266.
Noyes, P. D., Hinton, D. E., and Stapleton, H. M. (2011). Accumulation and debromination of decabromodiphenyl ether (BDE-209) in juvenile fathead minnows (Pimephales promelas) induces thyroid disruption and liver alterations. Toxicol. Sci. 122, 265–274.
Olker, J. H., Korte, J. J., Denny, J. S., Hartig, P. C., Cardon, M. C., Knutsen, C. N., Kent, P. M., Christensen, J. P., Degitz, S. J., and Hornung, M. W. (2019). Screening the ToxCast phase 1, phase 2, and e1k chemical libraries for inhibitors of iodothyronine deiodinases. Toxicol. Sci. 168, 430–442.
Orozco, A., Valverde, R.C., 2005. Thyroid hormone deiodination in fish. Thyroid 15, 799-813.
Power, D.M., Llewellyn, L., Faustino, M., Nowell, M.A., Bjornsson, B.T., Einarsdottir, I.E., Canario, A.V., Sweeney, G.E., 2001. Thyroid hormones in growth and development of fish. Comp Biochem Physiol C Toxicol Pharmacol 130, 447-459.
Rosene, M. L., Wittmann, G., Arrojo E Drigo, R., Singru, P. S., Lechan, R. M., and Bianco, A. C. (2010). Inhibition of the type 2 iodothyronine deiodinase underlies the elevated plasma TSH associated with amiodarone treatment. Endocrinology 151, 5961–5970.
Schneider, M.J., Fiering, S.N., Pallud, S.E., Parlow, A.F., St Germain, D.L., Galton, V.A., 2001. Targeted disruption of the type 2 selenodeiodinase gene (D102) results in a phenotype of pituitary resistance to T-4. Molecular Endocrinology 15, 2137-2148.
Stinckens, E., Vergauwen, L., Ankley, G. T., Blust, R., Darras, V. M., Villeneuve, D. L., Witters, H., Volz, D. C., and Knapen, D. (2018). An AOP-based alternative testing strategy to predict the impact of thyroid hormone disruption on swim bladder inflation in zebrafish. Aquat. Toxicol. 200, 1–12.
Stinckens, E., Vergauwen, L., Blackwell, B.R., Anldey, G.T., Villeneuve, D.L., Knapen, D., 2020. Effect of Thyroperoxidase and Deiodinase Inhibition on Anterior Swim Bladder Inflation in the Zebrafish. Environmental Science & Technology 54, 6213-6223.
Walpita, C. N., Crawford, A. D., and Darras, V. M. (2010). Combined antisense knockdown of type 1 and type 2 iodothyronine deiodinases disrupts embryonic development in zebrafish (Danio rerio). Gen. Comp. Endocrinol. 166, 134–141.
Walpita, C.N., Van der Geyten, S., Rurangwa, E., Darras, V.M., 2007. The effect of 3,5,3'-triiodothyronine supplementation on zebrafish (Danio rerio) embryonic development and expression of iodothyronine deiodinases and thyroid hormone receptors. Gen Comp Endocrinol 152, 206-214.
Webster GM, Venners SA, Mattman A, Martin JW. 2014. Associations between perfluoroalkyl acids (pfass) and maternal thyroid hormones in early pregnancy: A population-based cohort study. Environmental Research. 133:338-347.
Winata, C.L., Korzh, S., Kondrychyn, I., Korzh, V., Gong, Z. 2010. The role of vasulature and blood circulation in zebrafish swim bladder development. Dev. Biol. 10:3.
Winata, C.L., Korzh, S., Kondrychyn, I., Zheng, W., Korzh, V., Gong, Z. 2009. Development of zebrafish swimbladder: the requirement of Hedgehog signaling in specification and organization of the three tissue layers. Dev. Biol.331, 222–236, http://dx.doi.org/10.1016/j.ydbio.2009.04.035.